iEK1008: Histidine Metabolism
Organism: Mycobacterium tuberculosis H37Rv
10 reactions and 10 genes.

reaction | equation | compartment | EC | gene rule | PMID
ATPPRT: ATP phosphoribosyltransferase | ATP + 5-Phospho-alpha-D-ribose 1-diphosphate -> Diphosphate + 1-(5-Phosphoribosyl)-ATP | cytosol | 2.4.2.17 | hisG | -
PRATPP: Phosphoribosyl-ATP pyrophosphatase | H2O + 1-(5-Phosphoribosyl)-ATP -> H+ + Diphosphate + 1-(5-Phosphoribosyl)-AMP | cytosol | 3.6.1.31 | hisE | -
PRAMPC: Phosphoribosyl-AMP cyclohydrolase | H2O + 1-(5-Phosphoribosyl)-AMP -> 1-(5-Phosphoribosyl)-5-[(5-phosphoribosylamino)methylideneamino]imidazole-4-carboxamide | cytosol | 3.5.4.19 | hisI | -
PRMICI: 1-(5-phosphoribosyl)-5-[(5-phosphoribosylamino)methylideneamino)imidazole-4-carboxamide isomerase | 1-(5-Phosphoribosyl)-5-[(5-phosphoribosylamino)methylideneamino]imidazole-4-carboxamide -> 5-[(5-phospho-1-deoxyribulos-1-ylamino)methylideneamino]-1-(5-phosphoribosyl)imidazole-4-carboxamide | cytosol | 5.3.1.16 | hisA | -
IG3PS: Imidazole-glycerol-3-phosphate synthase | L-Glutamine + 5-[(5-phospho-1-deoxyribulos-1-ylamino)methylideneamino]-1-(5-phosphoribosyl)imidazole-4-carboxamide -> 5-Amino-1-(5-Phospho-D-ribosyl)imidazole-4-carboxamide + D-erythro-1-(Imidazol-4-yl)glycerol 3-phosphate + L-Glutamate + H+ | cytosol | 4.1.3.-, 2.4.2.- | hisH and hisF | -
IGPDH: Imidazoleglycerol-phosphate dehydratase | D-erythro-1-(Imidazol-4-yl)glycerol 3-phosphate -> H2O + 3-(Imidazol-4-yl)-2-oxopropyl phosphate | cytosol | 4.2.1.19 | hisB | -
HSTPT: Histidinol-phosphate transaminase | L-Glutamate + 3-(Imidazol-4-yl)-2-oxopropyl phosphate -> 2-Oxoglutarate + L-Histidinol phosphate | cytosol | 2.6.1.9 | hisC2 or hisC1 | -
HISTP: Histidinol-phosphatase | H2O + L-Histidinol phosphate -> L-Histidinol + Phosphate | cytosol | 3.1.3.15 | hisB | -
HISTD: Histidinol dehydrogenase | H2O + L-Histidinol + 2 NAD+ -> 3 H+ + L-Histidine + 2 NADH | cytosol | 1.1.1.23 | hisD | -
PRAIi: Phosphoribosylanthranilate isomerase (irreversible) | N-(5-Phospho-D-ribosyl)anthranilate -> 1-(2-Carboxyphenylamino)-1-deoxy-D-ribulose 5-phosphate | cytosol | 5.3.1.24 | hisA | -

Genes: hisG, hisD, hisB, hisC2, hisC1, hisH, hisF, hisA, hisI, hisE